Organism: Homo sapiens

Regulation collected from pathway and interaction resources:
- FURIN (Furin) acts on [this gene product] [HPRD, HPRD-phos; PMID 15606899]
- Cleavage at Arg195 by FURIN [HPRD; PMID 15606899]
- Cleavage at Arg205 by FURIN [HPRD; PMID 15606899]
- Cleavage at Arg242 by FURIN [HPRD; PMID 15606899]
- Binding partners, no direction known: MTNR1B [HPRD, SPIKE; PMID 17215244, 17145710]; RNF7 [HPRD, SPIKE; PMID 16189514]; STT3A [HPRD, SPIKE; PMID 16169070, 17145710]

Intercellular roles and location: cell surface, intracellular, plasma membrane, transmembrane, transmembrane predicted

Target: ITM2C
Identifier: Q9NQX7
Protein name: Integral membrane protein 2C